microRNA: hsa-miR-99b-3p
Species: Homo sapiens
Database: miRTarBase
Content: experimentally tested microRNA to target interactions; genes are those of the organism named

Repressed targets with strong evidence (1):
- GSK3B (glycogen synthase kinase 3 beta): Luciferase reporter assay, qRT-PCR, Western blot (site caGACAAAATGTAGACGAGCTTt); Luciferase reporter assay, Western blotting, qRT-PCR; PMID 26315788, 32814818

Weak evidence from CLASH, PMID 23622248 (19):
ACTG1, ALMS1, ATP5MK, BRCA1, CA2, DZIP1, EEF2, EIF3C, FKBP4, GALNT2, H2BC18, KIRREL1, MT-CO1, PFN1, PPP5C, RPL27A, SYK, TMEM97, ZNF793

Weak evidence from HITS-CLIP, PMID 19536157 (8):
- ABI2 (abl interactor 2)
- CENPN (centromere protein N)
- CSTF2T (cleavage stimulation factor subunit 2 tau variant)
- KLRD1 (killer cell lectin like receptor D1)
- MMP16 (matrix metallopeptidase 16)
- MRE11 (MRE11 double strand break repair nuclease)
- SRGAP1 (SLIT-ROBO Rho GTPase activating protein 1)
- WIZ (WIZ zinc finger)

Weak evidence from HITS-CLIP, PMID 23313552 (1):
SMC1A

Weak evidence from HITS-CLIP, PMID 23824327 (5):
- ZNF621 (zinc finger protein 621)
- DUSP18 (dual specificity phosphatase 18)
- GRAMD1B (GRAM domain containing 1B)
- GSTM5 (glutathione S-transferase mu 5)
- KIAA0319 (KIAA0319)

Weak evidence from PAR-CLIP, PMID 20371350 (2):
- CCDC14 (coiled-coil domain containing 14)
- EXOC8 (exocyst complex component 8)

Weak evidence from PAR-CLIP, PMID 21572407 (2):
- PPP6R1 (protein phosphatase 6 regulatory subunit 1)
- WIPF2 (WAS/WASL interacting protein family member 2)

Weak evidence from PAR-CLIP, PMID 22100165 (1):
WIPF1

Weak evidence from PAR-CLIP, PMID 22291592 (2):
GOLGA6L10 GOLGA6L4

Weak evidence from PAR-CLIP, PMID 23446348 (4):
- CEP19 (centrosomal protein 19)
- EIF2B1 (eukaryotic translation initiation factor 2B subunit alpha)
- PUM1 (pumilio RNA binding family member 1)
- SRPK1 (SRSF protein kinase 1)

Weak evidence from PAR-CLIP, PMID 23708386 (1):
AGTPBP1

Weak evidence from PAR-CLIP, PMID 24398324 (2):
SCARB2 SLC46A3

Weak evidence from PAR-CLIP, PMID 26701625 (2):
- MAP4 (microtubule associated protein 4)
- DPM2 (dolichyl-phosphate mannosyltransferase subunit 2, regulatory)
